Organism: Homo sapiens
Source: OmniPath, functional category of intercellular communication
Parent category: receptor

Members (5):
CRLF2, CSF2RA, IL3RA, IL9R, P2RY8

Category: pseudoautosomal region